SBML model, repository biomodels-net/path2models: Non-small cell lung cancer

Organism: Homo sapiens
Annotated as: KEGG hsa05223

Model of “Non-small cell lung cancer” in “Homo sapiens (human)”
Lung cancer is a leading cause of cancer death among men and women in industrialized countries. Non-small-cell lung cancer (NSCLC) accounts for approximately 85% of lung cancer and represents a heterogeneous group of cancers, consisting mainly of squamous cell (SCC), adeno (AC) and large-cell carcinoma. Molecular mechanisms altered in NSCLC include activation of oncogenes, such as K-RAS and c-erbB-2, and inactivation of tumorsuppressor genes, such as p53, p16INK4a, RAR-beta, and RASSF1. Point mutations within the K-RAS gene inactivate GTPase activity and the p21-RAS protein continuously transmits growth signals to the nucleus. Overexpression of c-erbB-2 or EGFR leads to a proliferative advantage. Inactivating mutation of p53 can lead to more rapid proliferation and reduced apoptosis. The protein encoded by the p16INK4a inhibits formation of CDK-cyclin-D complexes by competitive binding of CDK4 and CDK6. Loss of p16INK4a expression is a common feature of NSCLC. RAR-beta is a nuclear receptor that bears vitamin-A-dependent transcriptional activity. RASSF1A is able to form heterodimers with Nore-1, an RAS effector.Therefore loss of RASSF1A might shift the balance of RAS activity towards a growth-promoting effect.
Original Entry
KGML comment: “Creation date: Jun 26, 2009 10:25:28 +0900 (JST)”
KGML version was: 0.71

Compartments: Non-small cell lung cancer (size 1)

Species
- PRKC: symbol qual_PRKC; KEGG hsa:5578; KEGG hsa:5579; KEGG hsa:5582; GeneID 5578; GeneID 5579; GeneID 5582; OMIM:176960; OMIM:176970. Original Kegg Entry Description for “PRKCA, AAG6, MGC129900, MGC129901, PKC-alpha, PKCA, PRKACA”: protein kinase C, alpha Description for “PRKCB, MGC41878, PKC-beta, PKCB, PRKCB1, PRKCB2”: protein kinase C, beta Description for “PRKCG, MGC57564, PKC-gamma, PKCC, PKCG, SCA14”: protein kinase C, gamma (EC:2.7.11.13)
- Tretin M: symbol qual_Tretin_M; KEGG C00777; KEGG C15493; CHEBI:15367; CHEBI:35291. Original Kegg Entry all-trans-Vitamin A1 acid All given names: Retinoate Retinoic acid Vitamin A acid all-trans-Retinoate Acide retinoique (French) (DSL) Tretinoine (French) (EINECS) 3,7-Dimethyl-9-(2,6,6-trimethyl-1-cyclohexene-1-yl)-2,4,6,8-nonatetraenoic acid (ECL) (all-E)-3,7-Dimethyl-9-(2,6,6-trimethyl-1-cyclohexen-1-yl)-2,4,6,8-nonatetraenoic acid beta-Retinoic acid AGN 100335 all-(E)-Retinoic acid all-trans-beta-Retinoic acid all-trans-Retinoic acid all-trans-Tretinoin all-trans-Vitamin A acid Ro 1-5488 trans-Retinoic acid Tretin M all-trans-Vitamin A1 acid Formula: C20H28O2 9-cis-Retin
- Ca2+: symbol qual_Ca2; KEGG C00076; CHEBI:29108. Original Kegg Entry Calcium ion All given names: Calcium cation Ca2+ Calcium(2+) Calcium ion Formula: Ca
- Diglyceride: symbol qual_Diglyceride; KEGG C00165; CHEBI:18035. Original Kegg Entry Diglyceride All given names: Diacylglycerol Diglyceride Formula: C5H6O5R2
- Ins(1,4,5)P3: symbol qual_Ins145P3; KEGG C01245; CHEBI:16595. Original Kegg Entry Ins(1,4,5)P3 All given names: D-myo-Inositol 1,4,5-trisphosphate 1D-myo-Inositol 1,4,5-trisphosphate Inositol 1,4,5-trisphosphate Ins(1,4,5)P3 Formula: C6H15O15P3
- Phosphatidylinositol-3,4,5-trisphosphate: symbol qual_Phosphatidylinositol345trisphosphate; KEGG C05981; CHEBI:16618. Original Kegg Entry 1,2-Diacyl-sn-glycero-3-phospho-(1'-myo-inositol-3',4',5'-bisphosphate) All given names: Phosphatidylinositol-3,4,5-trisphosphate 1-Phosphatidyl-1D-myo-inositol 3,4,5-trisphosphate 1,2-Diacyl-sn-glycero-3-phospho-(1'-myo-inositol-3',4',5'-bisphosphate) Formula: C11H20O22P4R2
- FOXO3: symbol qual_FOXO3; KEGG hsa:2309; GeneID 2309; OMIM:602681; Ensembl ENSG00000118689; UniProt O43524 FOXO3; hgnc HGNC:3821. Original Kegg Entry Description for “FOXO3, AF6q21, DKFZp781A0677, FKHRL1, FKHRL1P2, FOXO2, FOXO3A, MGC12739, MGC31925”: forkhead box O3
- CASP9: symbol qual_CASP9; KEGG hsa:842; GeneID 842; OMIM:602234; Ensembl ENSG00000132906; UniProt P55211 CASP9; UniProt Q59GG2; UniProt B4E1A3 CASP9; hgnc HGNC:1511. Original Kegg Entry Description for “CASP9, APAF-3, APAF3, CASPASE-9c, ICE-LAP6, MCH6, PPP1R56”: caspase 9, apoptosis-related cysteine peptidase
- BAD: symbol qual_BAD; KEGG hsa:572; GeneID 572; OMIM:603167; Ensembl ENSG00000002330; UniProt Q92934 BAD; UniProt Q6FH21 BAD; hgnc HGNC:936. Original Kegg Entry Description for “BAD, BBC2, BCL2L8”: BCL2-associated agonist of cell death
- AKT: symbol qual_AKT; KEGG hsa:10000; KEGG hsa:207; KEGG hsa:208; GeneID 10000; GeneID 207; GeneID 208; OMIM:611223; OMIM:164730. Original Kegg Entry Description for “AKT3, DKFZp434N0250, PKB-GAMMA, PKBG, PRKBG, RAC-PK-gamma, RAC-gamma, STK-2”: v-akt murine thymoma viral oncogene homolog 3 (protein kinase B, gamma) (EC:2.7.11.1) Description for “AKT1, AKT, MGC99656, PKB, PKB-ALPHA, PRKBA, RAC, RAC-ALPHA”: v-akt murine thymoma viral oncogene homolog 1 Description for “AKT2, PKBB, PKBBETA, PRKBB, RAC-BETA”: v-akt murine thymoma viral oncogene homolog 2
- PDPK1: symbol qual_PDPK1; KEGG hsa:5170; GeneID 5170; OMIM:605213; Ensembl ENSG00000140992; UniProt O15530 PDPK1; hgnc HGNC:8816; EC 2.7.11.1. Original Kegg Entry Description for “PDPK1, MGC20087, MGC35290, PDK1, PRO0461”: 3-phosphoinositide dependent protein kinase-1 (EC:2.7.11.1)
- PIK3: symbol qual_PIK3; KEGG hsa:23533; KEGG hsa:5290; KEGG hsa:5291; KEGG hsa:5293; KEGG hsa:5294; KEGG hsa:5295; KEGG hsa:5296; KEGG hsa:8503. Original Kegg Entry Description for “PIK3R5, F730038I15Rik, FLJ26116, FOAP-2, P101-PI3K, p101”: phosphoinositide-3-kinase, regulatory subunit 5 Description for “PIK3CA, MGC142161, MGC142163, PI3K, p110-alpha”: phosphoinositide-3-kinase, catalytic, alpha polypeptide Description for “PIK3CB, DKFZp779K1237, MGC133043, P110BETA, PI3K, PI3KBETA, PIK3C1”: phosphoinositide-3-kinase, catalytic, beta polypeptide (EC:2.7.1.153) Description for “PIK3CD, P110DELTA, PI3K, p110D”: phosphoinositide-3-kinase, catalytic, delta polypeptide (EC:2.7.1.153) Description for “PIK3CG, PI3CG, PI3K, PI3Kgamma, PIK3”: p
- CDK: symbol qual_CDK; KEGG hsa:1019; KEGG hsa:1021; GeneID 1019; GeneID 1021; OMIM:123829; OMIM:603368; Ensembl ENSG00000135446; Ensembl ENSG00000105810. Original Kegg Entry Description for “CDK4, CMM3, MGC14458, PSK-J3”: cyclin-dependent kinase 4 Description for “CDK6, MGC59692, PLSTIRE”: cyclin-dependent kinase 6 (EC:2.7.11.22)
- CCND1: symbol qual_CCND1; KEGG hsa:595; GeneID 595; OMIM:168461; Ensembl ENSG00000110092; UniProt P24385 CCND1; UniProt Q6FI00; hgnc HGNC:1582. Original Kegg Entry Description for “CCND1, BCL1, D11S287E, PRAD1, U21B31”: cyclin D1
- E2F: symbol qual_E2F; KEGG hsa:1869; KEGG hsa:1870; KEGG hsa:1871; GeneID 1869; GeneID 1870; GeneID 1871; OMIM:189971; OMIM:600426. Original Kegg Entry Description for “E2F1, E2F-1, RBAP1, RBBP3, RBP3”: E2F transcription factor 1 Description for “E2F2, E2F-2”: E2F transcription factor 2 Description for “E2F3, DKFZp686C18211, E2F-3, KIAA0075, MGC104598”: E2F transcription factor 3
- NRAS: symbol qual_NRAS; KEGG hsa:3265; KEGG hsa:3845; KEGG hsa:4893; GeneID 3265; GeneID 3845; GeneID 4893; OMIM:190020; OMIM:190070. Original Kegg Entry Description for “HRAS, C-BAS/HAS, C-H-RAS, C-HA-RAS1, CTLO, H-RASIDX, HAMSV, HRAS1, K-RAS, N-RAS, RASH1”: v-Ha-ras Harvey rat sarcoma viral oncogene homolog Description for “KRAS, C-K-RAS, K-RAS2A, K-RAS2B, K-RAS4A, K-RAS4B, KI-RAS, KRAS1, KRAS2, NS, NS3, RASK2”: v-Ki-ras2 Kirsten rat sarcoma viral oncogene homolog Description for “NRAS, ALPS4, N-ras, NRAS1, NS6”: neuroblastoma RAS viral (v-ras) oncogene homolog
- TP53: symbol qual_TP53; KEGG hsa:7157; GeneID 7157; OMIM:191170; Ensembl ENSG00000141510; UniProt P04637 TP53; UniProt Q53GA5; hgnc HGNC:11998. Original Kegg Entry Description for “TP53, FLJ92943, LFS1, P53, TRP53”: tumor protein p53
- PLCG: symbol qual_PLCG; KEGG hsa:5335; KEGG hsa:5336; GeneID 5335; GeneID 5336; OMIM:172420; OMIM:600220; Ensembl ENSG00000124181; Ensembl ENSG00000197943. Original Kegg Entry Description for “PLCG1, NCKAP3, PLC-II, PLC1, PLC148, PLCgamma1”: phospholipase C, gamma 1 (EC:3.1.4.11) Description for “PLCG2”: phospholipase C, gamma 2 (phosphatidylinositol-specific) (EC:3.1.4.11)
- TGFA: symbol qual_TGFA; KEGG hsa:7039; GeneID 7039; OMIM:190170; Ensembl ENSG00000163235; UniProt P01135 TGFA; hgnc HGNC:11765. Original Kegg Entry Description for “TGFA, TFGA”: transforming growth factor, alpha
- EGFR: symbol qual_EGFR; KEGG hsa:1956; GeneID 1956; OMIM:131550; Ensembl ENSG00000146648; UniProt P00533 EGFR; hgnc HGNC:3236; EC 2.7.10.1. Original Kegg Entry Description for “EGFR, ERBB, ERBB1, HER1, PIG61, mENA”: epidermal growth factor receptor
- STK4: symbol qual_STK4; KEGG hsa:6789; GeneID 6789; OMIM:604965; Ensembl ENSG00000101109; UniProt Q13043 STK4; hgnc HGNC:11408; EC 2.7.11.6; EC 2.7.11.1. Original Kegg Entry Description for “STK4, DKFZp686A2068, KRS2, MST1, YSK3”: serine/threonine kinase 4 (EC:2.7.11.1)
- ERBB2: symbol qual_ERBB2; KEGG hsa:2064; GeneID 2064; OMIM:164870; Ensembl ENSG00000141736; UniProt P04626 ERBB2; hgnc HGNC:3430; EC 2.7.10.1. Original Kegg Entry Description for “ERBB2, CD340, HER-2, HER-2/neu, HER2, MLN_19, NEU, NGL, TKR1”: v-erb-b2 erythroblastic leukemia viral oncogene homolog 2, neuro/glioblastoma derived oncogene homolog (avian)
- EGF: symbol qual_EGF; KEGG hsa:1950; GeneID 1950; OMIM:131530; Ensembl ENSG00000138798; UniProt P01133 EGF; UniProt E7EVD2 EGF; hgnc HGNC:3229. Original Kegg Entry Description for “EGF, HOMG4, URG”: epidermal growth factor
- RB1: symbol qual_RB1; KEGG hsa:5925; GeneID 5925; OMIM:614041; Ensembl ENSG00000139687; UniProt P06400 RB1; hgnc HGNC:9884. Original Kegg Entry Description for “RB1, OSRC, RB, p105-Rb, pRb, pp110”: retinoblastoma 1
- RARB: symbol qual_RARB; KEGG hsa:5915; GeneID 5915; OMIM:180220; Ensembl ENSG00000077092; UniProt P10826 RARB; UniProt F1D8S6; UniProt Q5QHG3; hgnc HGNC:9865. Original Kegg Entry Description for “RARB, HAP, NR1B2, RRB2”: retinoic acid receptor, beta
- SOS: symbol qual_SOS; KEGG hsa:6654; KEGG hsa:6655; GeneID 6654; GeneID 6655; OMIM:182530; OMIM:601247; Ensembl ENSG00000115904; Ensembl ENSG00000100485. Original Kegg Entry Description for “SOS1, GF1, GGF1, GINGF, HGF, NS4”: son of sevenless homolog 1 (Drosophila) Description for “SOS2, FLJ25596”: son of sevenless homolog 2 (Drosophila)
- GRB2: symbol qual_GRB2; KEGG hsa:2885; GeneID 2885; OMIM:108355; Ensembl ENSG00000177885; UniProt P62993 GRB2; UniProt B0LPF3; hgnc HGNC:4566. Original Kegg Entry Description for “GRB2, ASH, EGFRBP-GRB2, Grb3-3, MST084, MSTP084, NCKAP2”: growth factor receptor-bound protein 2
- RXR: symbol qual_RXR; KEGG hsa:6256; KEGG hsa:6257; KEGG hsa:6258; GeneID 6256; GeneID 6257; GeneID 6258; OMIM:180245; OMIM:180246. Original Kegg Entry Description for “RXRA, FLJ00280, FLJ00318, FLJ16020, FLJ16733, MGC102720, NR2B1”: retinoid X receptor, alpha Description for “RXRB, DAUDI6, H-2RIIBP, MGC1831, NR2B2, RCoR-1”: retinoid X receptor, beta Description for “RXRG, NR2B3, RXRC”: retinoid X receptor, gamma
- RASSF1: symbol qual_RASSF1; KEGG hsa:11186; GeneID 11186; OMIM:605082; Ensembl ENSG00000068028; UniProt Q9NS23 RASSF1; UniProt Q5TZT2 RASSF1; hgnc HGNC:9882. Original Kegg Entry Description for “RASSF1, 123F2, NORE2A, RASSF1A, RDA32, REH3P21”: Ras association (RalGDS/AF-6) domain family member 1
- RASSF5: symbol qual_RASSF5; KEGG hsa:83593; GeneID 83593; OMIM:607020; Ensembl ENSG00000136653; UniProt Q8WWW0 RASSF5; hgnc HGNC:17609. Original Kegg Entry Description for “RASSF5, MGC10823, MGC17344, Maxp1, NORE1, NORE1A, NORE1B, RAPL, RASSF3”: Ras association (RalGDS/AF-6) domain family member 5
- CDKN2A: symbol qual_CDKN2A; KEGG hsa:1029; GeneID 1029; OMIM:600160; Ensembl ENSG00000147889; UniProt P42771 CDKN2A; UniProt Q8N726 CDKN2A; UniProt A5X2G7 CDKN2A; UniProt G3XAG3 CDKN2A. Original Kegg Entry Description for “CDKN2A, ARF, CDK4I, CDKN2, CMM2, INK4, INK4A, MLM, MTS-1, MTS1, P14, P14ARF, P16, P16-INK4A, P16INK4, P16INK4A, P19, P19ARF, TP16”: cyclin-dependent kinase inhibitor 2A (melanoma, p16, inhibits CDK4)
- PIK3C: symbol qual_PIK3C; KEGG hsa:5290; KEGG hsa:5291; KEGG hsa:5293; KEGG hsa:5294; GeneID 5290; GeneID 5291; GeneID 5293; GeneID 5294. Original Kegg Entry Description for “PIK3CA, MGC142161, MGC142163, PI3K, p110-alpha”: phosphoinositide-3-kinase, catalytic, alpha polypeptide Description for “PIK3CB, DKFZp779K1237, MGC133043, P110BETA, PI3K, PI3KBETA, PIK3C1”: phosphoinositide-3-kinase, catalytic, beta polypeptide (EC:2.7.1.153) Description for “PIK3CD, P110DELTA, PI3K, p110D”: phosphoinositide-3-kinase, catalytic, delta polypeptide (EC:2.7.1.153) Description for “PIK3CG, PI3CG, PI3K, PI3Kgamma, PIK3”: phosphoinositide-3-kinase, catalytic, gamma polypeptide
- FHIT: symbol qual_FHIT; KEGG hsa:2272; GeneID 2272; OMIM:601153; Ensembl ENSG00000189283; UniProt P49789 FHIT; UniProt A8K1A9 FHIT; UniProt Q45QG9 FHIT; hgnc HGNC:3701. Original Kegg Entry Description for “FHIT, AP3Aase, FRA3B”: fragile histidine triad gene (EC:3.6.1.29)
- MAPK: symbol qual_MAPK; KEGG hsa:5594; KEGG hsa:5595; GeneID 5594; GeneID 5595; OMIM:176948; OMIM:601795; Ensembl ENSG00000100030; Ensembl ENSG00000102882. Original Kegg Entry Description for “MAPK1, ERK, ERK2, ERT1, MAPK2, P42MAPK, PRKM1, PRKM2, p38, p40, p41, p41mapk”: mitogen-activated protein kinase 1 Description for “MAPK3, ERK-1, ERK1, ERT2, HS44KDAP, HUMKER1A, MGC20180, P44ERK1, P44MAPK, PRKM3, p44-ERK1, p44-MAPK”: mitogen-activated protein kinase 3
- MAP2K: symbol qual_MAP2K; KEGG hsa:5604; KEGG hsa:5605; GeneID 5604; GeneID 5605; OMIM:176872; OMIM:601263; Ensembl ENSG00000169032; Ensembl ENSG00000126934. Original Kegg Entry Description for “MAP2K1, MAPKK1, MEK1, MKK1, PRKMK1”: mitogen-activated protein kinase kinase 1 (EC:2.7.12.2) Description for “MAP2K2, FLJ26075, MAPKK2, MEK2, MKK2, PRKMK2”: mitogen-activated protein kinase kinase 2 (EC:2.7.12.2)
- BRAF: symbol qual_BRAF; KEGG hsa:369; KEGG hsa:5894; KEGG hsa:673; GeneID 369; GeneID 5894; GeneID 673; OMIM:311010; OMIM:164760. Original Kegg Entry Description for “ARAF, A-RAF, ARAF1, PKS2, RAFA1”: v-raf murine sarcoma 3611 viral oncogene homolog (EC:2.7.11.1) Description for “RAF1, CRAF, NS5, Raf-1, c-Raf”: v-raf-1 murine leukemia viral oncogene homolog 1 Description for “BRAF, B-RAF1, BRAF1, FLJ95109, MGC126806, MGC138284, NS7, RAFB1”: v-raf murine sarcoma viral oncogene homolog B1 (EC:2.7.11.1)
- KRAS: symbol qual_KRAS; KEGG hsa:3845; GeneID 3845; OMIM:190070; Ensembl ENSG00000133703; UniProt P01116 KRAS; hgnc HGNC:6407. Original Kegg Entry Description for “KRAS, C-K-RAS, K-RAS2A, K-RAS2B, K-RAS4A, K-RAS4B, KI-RAS, KRAS1, KRAS2, NS, NS3, RASK2”: v-Ki-ras2 Kirsten rat sarcoma viral oncogene homolog
- Cell cycle: symbol qual_Cell_cycle; KEGG hsa04110; GO:0000278. Original Kegg Entry Cell cycle - Homo sapiens (human)
- p53 signaling pathway: symbol qual_p53_signaling_pathway; KEGG hsa04115. Original Kegg Entry p53 signaling pathway - Homo sapiens (human)
- Calcium signaling pathway: symbol qual_Calcium_signaling_pathway; KEGG hsa04020; GO:0019722. Original Kegg Entry Calcium signaling pathway - Homo sapiens (human)
- MAPK signaling pathway: symbol qual_MAPK_signaling_pathway; KEGG hsa04010. Original Kegg Entry MAPK signaling pathway - Homo sapiens (human)
- Apoptosis: symbol qual_Apoptosis; KEGG hsa04210; GO:0006915. Original Kegg Entry Apoptosis - Homo sapiens (human)
- ErbB signaling pathway: symbol qual_ErbB_signaling_pathway; KEGG hsa04012. Original Kegg Entry ErbB signaling pathway - Homo sapiens (human)
- undefined: symbol qual_undefined; KEGG hsa:1019; KEGG hsa:1021; KEGG hsa:595. Original Kegg Entry This species is a group, consisting of 2 components: CDK CCND1

Logical rules
- AKT: 
   inputs: PIK3 (activates)
- PDPK1: 
   inputs: PIK3 (activates)
- EGFR: 
   inputs: PLCG (activates)
- EGFR: 
   inputs: PLCG (activates)
- AKT: 
   inputs: PIK3C (activates)
- PDPK1: 
   inputs: PIK3C (activates)
- RASSF1: 
   inputs: KRAS (activates)
- PIK3: 
   inputs: KRAS (activates)
- BRAF: 
   inputs: KRAS (activates)
- EGFR: 
   inputs: EGF (activates)
- ERBB2: 
   inputs: EGF (activates)
- EGFR: 
   inputs: TGFA (activates)
- ERBB2: 
   inputs: TGFA (activates)
- GRB2: 
   inputs: EGFR (activates)
- PIK3C: 
   inputs: EGFR (activates)
- GRB2: 
   inputs: ERBB2 (activates)
- PIK3C: 
   inputs: ERBB2 (activates)
- SOS: 
   inputs: GRB2 (activates)
- NRAS: 
   inputs: SOS (activates)
- BRAF: 
   inputs: NRAS (activates)
- BRAF: 
   inputs: PRKC (activates)
- RB1: 
   inputs: undefined (activates)
- AKT: 
   inputs: PDPK1 (activates)
- PLCG: 
   inputs: EGFR (activates)
- PLCG: 
   inputs: ERBB2 (activates)
- MAP2K: 
   inputs: BRAF (activates)
- MAPK: 
   inputs: MAP2K (activates)
- AKT: 
   inputs: PDPK1 (activates)
- BAD: 
   inputs: AKT (inhibits)
- CASP9: 
   inputs: AKT (inhibits)
- FOXO3: 
   inputs: AKT (inhibits)
- BAD: 
   inputs: AKT (inhibits)
- CASP9: 
   inputs: AKT (inhibits)
- FOXO3: 
   inputs: AKT (inhibits)
- RB1: 
   inputs: E2F (regulates)
- RASSF5: 
   inputs: RASSF1 (regulates)
- undefined: 
   inputs: Tretin M (regulates)
- undefined: 
   inputs: CDKN2A (regulates)
- STK4: 
   inputs: undefined (regulates)
- CCND1: 
   inputs: RASSF1 (regulates)
- CCND1: 
   inputs: MAPK (activates)